Organism: Arabidopsis thaliana
EC: 2.7.2.8
Copies in the complex: 2

## Reactions catalysed
N-Acetyl-L-glutamic acid + Adenosine triphosphate => Adenosine diphosphate + N-Acetyl-L-glutamyl 5-phosphate

## Function
Involved in the arginine biosynthetic pathway via the intermediate compound ornithine.

Enzyme or complex: acetylglutamate kinase (Acetylglutamate kinase, chloroplastic, NAGK, UniProt Q9SCL7)